Source: MiMeDB, the Microbial Metabolites Database

Reactions (main precursor => main product)
L-Tryptophan => Indolepyruvate; enzyme: L-amino acid dehydrogenase; found in 1 microbe; source RHEA
L-Glutamine => 2-Keto-glutaramic acid; enzyme: L-amino acid dehydrogenase; found in 1 microbe; source RHEA
L-Lysine => 2-Keto-6-aminocaproate; enzyme: L-amino acid dehydrogenase; found in 1 microbe; source RHEA
L-Arginine => 2-Oxoarginine; enzyme: L-amino acid dehydrogenase; found in 1 microbe; source RHEA
L-Cysteine => 2-oxo-3-sulfanylpropanoic acid; enzyme: L-amino acid dehydrogenase; found in 1 microbe; source RHEA
L-Asparagine => 2-oxosuccinamate; enzyme: L-amino acid dehydrogenase; found in 1 microbe; source RHEA
L-Tyrosine => 3-(4-hydroxyphenyl)pyruvic acid; enzyme: L-amino acid dehydrogenase; found in 1 microbe; source RHEA
L-Phenylalanine => 3-phenylpyruvic acid; enzyme: L-amino acid dehydrogenase; found in 1 microbe; source RHEA
L-Histidine => 3-(imidazol-5-yl)pyruvic acid; enzyme: L-amino acid dehydrogenase; found in 1 microbe; source RHEA
L-Serine => 3-hydroxypyruvic acid; enzyme: L-amino acid dehydrogenase; found in 1 microbe; source RHEA
L-Methionine => 4-methylsulfanyl-2-oxobutanoic acid; enzyme: L-amino acid dehydrogenase; found in 1 microbe; source RHEA
L-Threonine => (3R)‐3‐Hydroxy‐2‐oxobutanoic acid; enzyme: L-amino acid dehydrogenase; found in 1 microbe; source RHEA

Reaction type: Dehydrogenation